1-deoxy-D-xylulose 5-phosphate biosynthesis in Pseudomonas aeruginosa (strain UCBPP-PA14)

Class: Metabolic intermediate biosynthesis

Sub-pathway: 1-deoxy-D-xylulose 5-phosphate from D-glyceraldehyde 3-phosphate and pyruvate
Step 1 of 1: 1-deoxy-D-xylulose-5-phosphate synthase, gene dxs (PA14_11550), UniProt Q02SL1, EC 2.2.1.7
  D-glyceraldehyde 3-phosphate + pyruvate + H(+) = 1-deoxy-D-xylulose 5-phosphate + CO2 [RHEA:12605]
  Cofactors: Mg(2+), thiamine diphosphate
  Evidence for the pathway: by sequence model
